Inhibition, Ca++ ATPase leads to Increase, Ca++ (intracellular)
Key event relationship 61, AOP-Wiki
Upstream event: Inhibition, Ca++ ATPase
Downstream event: Increase, Ca++ (intracellular)

Part of:
- Calcium-mediated neuronal ROS production and energy imbalance (AOP 26)

Biological plausibility:
The purpose of the Ca++ ATPase is to pump Ca++ out of the cell [1],[2]. When the ATPase is inhibited, this will lead to an overall increase (relative) of intracellular calcium.

References:
- ↑ Jensen, TP; Buckby LE; Empson RM (2004). "Expression of plasma membrane Ca2+ ATPase family members and associated synaptic proteins in acute and cultured organotypic hippocampal slices from rat.". Brain Research. Developmental Brain Research. 152 (2): 129–136. doi:10.1016/j.devbrainres.2004.06.004. PMID 15351500.
- ↑ Feng, M.Y., Rao, R. 2013. New insights into store-independent Ca(2+) entry: secretory pathway calcium ATPase 2 in normal physiology and cancer.Int J Oral Sci 5(2): 71-4.